# lysine metabolism (PW002420)

Organism: Saccharomyces cerevisiae S288C
Source: YMDB

## Proteins
Saccharopine dehydrogenase [NAD+, L-lysine-forming] (LYS1, YIR034C, P38998); Saccharopine dehydrogenase [NADP+, L-glutamate-forming] (LYS9, YNR050C, P38999); Homocitrate synthase, mitochondrial (LYS21, YDL131W, Q12122); Homocitrate synthase, cytosolic isozyme (LYS20, YDL182W, P48570); L-aminoadipate-semialdehyde dehydrogenase (LYS2, YBR115C, P07702); Homoisocitrate dehydrogenase, mitochondrial (LYS12, YIL094C, P40495); Homoaconitase, mitochondrial (LYS4, YDR234W, P49367)

## Metabolites
Saccharopine; Coenzyme A; (2R)-Homocitric acid; Adenosine monophosphate; Adenosine triphosphate; NAD; Oxoadipic acid; NADH; Oxoglutaric acid; Pyrophosphate; but-1-ene-1,2,4-tricarboxylic acid; L-Glutamic acid; Aminoadipic acid; Acetyl-CoA; L-Lysine; Allysine; NADPH; NADP; L-Allysine; hydron; water; Carbon dioxide; hexanoic acid; cis-homoaconitate; (1R,2S)-homoisocitrate

## Reactions of these enzymes among the pathway's metabolites
1. Allysine + NADPH + L-Glutamic acid + hydron => water + NADP + Saccharopine; enzyme: Saccharopine dehydrogenase [NADP+, L-glutamate-forming] (LYS9)
2. Saccharopine + NAD + water => NADH + hydron + Oxoglutaric acid + L-Lysine; enzyme: Saccharopine dehydrogenase [NAD+, L-lysine-forming] (LYS1)
3. Oxoglutaric acid + Acetyl-CoA + water => Coenzyme A + (2R)-Homocitric acid + hydron; enzyme: Homocitrate synthase, mitochondrial (LYS21), Homocitrate synthase, cytosolic isozyme (LYS20)
4. L-Allysine + L-Glutamic acid + NADPH + hydron <=> NADP + water + Saccharopine; enzyme: Saccharopine dehydrogenase [NADP+, L-glutamate-forming] (LYS9)
5. Acetyl-CoA + water <=> (2R)-Homocitric acid + Coenzyme A; enzyme: Homocitrate synthase, mitochondrial (LYS21)
6. cis-homoaconitate => Water + (1R,2S)-homoisocitrate; enzyme: Homoaconitase, mitochondrial (LYS4)
7. (1R,2S)-homoisocitrate + NAD => Carbon dioxide + NADH + Oxoadipic acid; enzyme: Homoisocitrate dehydrogenase, mitochondrial (LYS12)